A compound

Properties
- Formula: C6H11O5R

Pathways
- ABC transporters (map02010)

The compound described above: Galactose oligosaccharide
KEGG compound C03611

Cross-references
- PubChem: 6398
- ChEBI: 5257
